Biological pathways in ccRCC
Whole genome sequencing refines stratification and therapy of patients with clear cell renal cell carcinoma. Richard Houlston, et al. Res Sq. 2023 Dec 06;NA(NA). PMC10723546, F3

(a) The SWI/SNF pathway; (b) The MAPK signalling pathway; (c)The TP53 pathway; (d)The RAS/ERK and hypoxia pathway; (e)The VHL/HIF1A pathway. Driver genes identified shown in blue, non-ccRCC driver genes in green and other pathway genes in grey. The number in the bottom left is the nonsynonymous mutational frequency and the number in the bottom right the copy number alteration (CNA) frequency. RTK, Receptor Tyrosine Kinase. Figure created using BioRender

Possible Homo sapiens genes, matched automatically to the figure's text: SMARCA2, ARID1A, SMARCA4, RBBP7, SUZ12, PBRM1, ARID2, EED, EZH2, BRD9, SETD2, PTEN, TSC2, CDKN2A, ATM, ATR, HIF1A, RPL22, FBXW7, MTOR, CREBBP, USP20, TP53, MDM2, MDM4, KRAS, ARNT, EP300, ELOC, VHL, BRAF, UHRF1, PTH, MAP2K1, MAP2K2, UCHL1
